# AIFM2 (AIF family member 2, ferroptosis suppressor)

Organism: Homo sapiens
Source: PhosphoSitePlus regulatory sites

Modified sites with a known effect (2):
- K322 ubiquitylation: QRPLQAYkPGALTFL | function: ubiquitination; intracellular localization | note: membrane translocation;  TRIM21 KO sensitizes tumor cells to ferroptosis;  TRIM21 protected tumor cells against ferroptosis | PMID 37587773
- K366 ubiquitylation: LFVSTSWkTMRQSPP | function: ubiquitination; intracellular localization | note: membrane translocation;  TRIM21 KO sensitizes tumor cells to ferroptosis;  TRIM21 protected tumor cells against ferroptosis | PMID 37587773

Protein type: Apoptosis; EC 1.-.-.-; Membrane protein, integral; Mitochondrial; Oxidoreductase
UniProt: Q9BRQ8
